tRNA queuosine promotes further glycosylation by GTDC1 and B3GNTL1, and methylation by TRDMT1 (Human).
Organism: Homo sapiens
Type: Gene Ontology causal activity model

Activities in causal order:
1. enzyme-substrate adaptor activity, enabled by QTRT2 [direct assay: PMID 34241577]
   input: QTRT1 [PMID 34241577]
   occurs in: cytoplasm [GO_REF:0000024]
   part of: tRNA wobble guanine modification [PMID 20354154]
   provides input for step 2 (QTRT1 tRNA-guanosine(34) queuine transglycosylase activity) [direct assay: PMID 34241577]
2. tRNA-guanosine(34) queuine transglycosylase activity, enabled by QTRT1 [direct assay: PMID 20354154]
   occurs in: cytoplasm [GO_REF:0000024]
   part of: tRNA wobble guanine modification [PMID 20354154]
   indirectly positively regulates (+) step 3 (TRDMT1 tRNA (cytidine-N5)-methyltransferase activity) [direct assay: PMID 20354154]
   provides input for step 5 (QTMAN tRNA-queuosine(34) beta-mannosyltransferase activity) [direct assay: PMID 20354154]; step 4 (QTGAL tRNA-queuosine(34) galactosyltransferase activity) [direct assay: PMID 20354154]
3. tRNA (cytidine-N5)-methyltransferase activity, enabled by TRDMT1 [direct assay: PMID 16424344]
   occurs in: cytoplasm [PMID 16424344]
   part of: tRNA modification [PMID 16424344]
4. tRNA-queuosine(34) galactosyltransferase activity, enabled by QTGAL [direct assay: PMID 37992713]
   occurs in: cytoplasm [PMID 37992713]
   part of: tRNA wobble guanine modification [PMID 37992713]
5. tRNA-queuosine(34) beta-mannosyltransferase activity, enabled by QTMAN [direct assay: PMID 37992713]
   occurs in: cytoplasm [PMID 37992713]
   part of: tRNA wobble guanine modification [PMID 37992713]

Gene products: QTGAL, QTMAN, QTRT1, QTRT2, TRDMT1